MNXR102640: Photon exchange

Reaction: hnu [side 1] = hnu [side 2]
Mass and charge balanced. Transport between compartments.
Compounds:
- hnu (MNXM517; chebi:30212)

The same reaction in each source database:
- BiGG EX_photon_e (Photon exchange): Light [model boundary] = Light [extracellular]
- BiGG PHOt_e (Photon transport, extracellular): Light [cytosol] = Light [extracellular]
- BiGG PHOt_h (Photon transport, chloroplast): Light [chloroplast] = Light [cytosol]
- BiGG PHOtex (Photon transport ext): Light [periplasm] = Light [extracellular]
- BiGG PHOtex_1 (Light energy transfer to thylakoid): Light [u] = Light [extracellular]
- BiGG PHOtpp (Photon transport pp): Light [cytosol] = Light [periplasm]
